Organism: Homo sapiens

Regulation collected from pathway and interaction resources:
- EGFR (Epidermal growth factor receptor) activates [this gene product] [CancerCellMap, HINT, HPRD, NetPath, PhosphoPoint, SPIKE, Wang; PMID 10086340, 10542134, 10635327, 15657067, 20308550, 12577067, 19531499, 17145710]
- ZAP70 (Tyrosine-protein kinase ZAP-70) acts on [this gene product] [BioGRID, HINT, HPRD, NetPath, PhosphoPoint, SPIKE, TCRcuration, Wang; PMID 10074432, 21453975, 23851457, 16189514, 17038529, 23109003, 8798643]
- SYK (Tyrosine-protein kinase SYK) activates [this gene product] [BioGRID, HPRD, NetPath, PhosphoPoint, SPIKE, Wang; PMID 27428901, 10022120, 12771181, 16189514]
- FYN (Tyrosine-protein kinase Fyn) acts on [this gene product] [HPRD, HuRI, IntAct, PhosphoPoint; PMID 16503409, 25814554, 32296183]
- CD28 (T-cell-specific surface glycoprotein CD28) inhibits [this gene product] [TCRcuration; PMID 12193687, 23109003]
- CTLA4 (Cytotoxic T-lymphocyte protein 4) acts on [this gene product] [TCRcuration; PMID 16860761, 23109003]
- KIT (Mast/stem cell growth factor receptor Kit) acts on [this gene product] [Cui2007, HPRD, NetPath, PhosphoPoint, SPIKE, Wang; PMID 15315962, 12177062]
- NEDD4 (E3 ubiquitin-protein ligase NEDD4) acts on [this gene product] [HPRD, REACH; PMID 12907674, 26416283]
- PRKCQ (Protein kinase C theta type) acts on [this gene product] [PhosphoSite, REACH, iPTMnet; PMID 19549985, 26416283]
- BIRC6+RPS27A complex activates [this gene product] [SIGNOR; PMID 34199813]
- BIRC6+UBA52 complex activates [this gene product] [SIGNOR; PMID 34199813]
- BIRC6+UBB complex activates [this gene product] [SIGNOR; PMID 34199813]
- BIRC6+UBC complex activates [this gene product] [SIGNOR; PMID 34199813]
- FLT3 (Receptor-type tyrosine-protein kinase FLT3) acts on [this gene product] [HPRD, PhosphoPoint; PMID 9614102]
- RET (Proto-oncogene tyrosine-protein kinase receptor Ret) acts on [this gene product] [HPRD, PhosphoPoint; PMID 16525057]
- RPS27A+UBE2A complex activates [this gene product] [SIGNOR; PMID 34199813]
- RPS27A+UBE2B complex activates [this gene product] [SIGNOR; PMID 34199813]
- RPS27A+UBE2C complex activates [this gene product] [SIGNOR; PMID 34199813]
- RPS27A+UBE2D1 complex activates [this gene product] [SIGNOR; PMID 34199813]
- RPS27A+UBE2D2 complex activates [this gene product] [SIGNOR; PMID 34199813]
- RPS27A+UBE2D3 complex activates [this gene product] [SIGNOR; PMID 34199813]
- RPS27A+UBE2D4 complex activates [this gene product] [SIGNOR; PMID 34199813]
- RPS27A+UBE2E1 complex activates [this gene product] [SIGNOR; PMID 34199813]
- RPS27A+UBE2E2 complex activates [this gene product] [SIGNOR; PMID 34199813]
- RPS27A+UBE2E3 complex activates [this gene product] [SIGNOR; PMID 34199813]
- RPS27A+UBE2G1 complex activates [this gene product] [SIGNOR; PMID 34199813]
- RPS27A+UBE2G2 complex activates [this gene product] [SIGNOR; PMID 34199813]
- RPS27A+UBE2H complex activates [this gene product] [SIGNOR; PMID 34199813]
- RPS27A+UBE2I complex activates [this gene product] [SIGNOR; PMID 34199813]
- RPS27A+UBE2J1 complex activates [this gene product] [SIGNOR; PMID 34199813]
- RPS27A+UBE2J2 complex activates [this gene product] [SIGNOR; PMID 34199813]
- RPS27A+UBE2K complex activates [this gene product] [SIGNOR; PMID 34199813]
- RPS27A+UBE2L3 complex activates [this gene product] [SIGNOR; PMID 34199813]
- RPS27A+UBE2L5 complex activates [this gene product] [SIGNOR; PMID 34199813]
- RPS27A+UBE2L6 complex activates [this gene product] [SIGNOR; PMID 34199813]
- RPS27A+UBE2M complex activates [this gene product] [SIGNOR; PMID 34199813]
- RPS27A+UBE2N complex activates [this gene product] [SIGNOR; PMID 34199813]
- RPS27A+UBE2NL complex activates [this gene product] [SIGNOR; PMID 34199813]
- RPS27A+UBE2Q1 complex activates [this gene product] [SIGNOR; PMID 34199813]
- RPS27A+UBE2Q2 complex activates [this gene product] [SIGNOR; PMID 34199813]
- RPS27A+UBE2R2 complex activates [this gene product] [SIGNOR; PMID 34199813]
- RPS27A+UBE2S complex activates [this gene product] [SIGNOR; PMID 34199813]
- RPS27A+UBE2T complex activates [this gene product] [SIGNOR; PMID 34199813]
- RPS27A+UBE2U complex activates [this gene product] [SIGNOR; PMID 34199813]
- RPS27A+UBE2V1 complex activates [this gene product] [SIGNOR; PMID 34199813]
- RPS27A+UBE2V2 complex activates [this gene product] [SIGNOR; PMID 34199813]
- RPS27A+UBE2W complex activates [this gene product] [SIGNOR; PMID 34199813]
- RPS27A+UBE2Z complex activates [this gene product] [SIGNOR; PMID 34199813]
- SPRY2 (Protein sprouty homolog 2) inhibits [this gene product] [HPRD, SIGNOR; PMID 11053437]
- TYRO3 (Tyrosine-protein kinase receptor TYRO3) activates [this gene product] [REACH, SIGNOR, Sparser; PMID 31531847]
- UBA52+UBE2A complex activates [this gene product] [SIGNOR; PMID 34199813]
- UBA52+UBE2B complex activates [this gene product] [SIGNOR; PMID 34199813]
- UBA52+UBE2C complex activates [this gene product] [SIGNOR; PMID 34199813]
- UBA52+UBE2D1 complex activates [this gene product] [SIGNOR; PMID 34199813]
- UBA52+UBE2D2 complex activates [this gene product] [SIGNOR; PMID 34199813]
- UBA52+UBE2D3 complex activates [this gene product] [SIGNOR; PMID 34199813]
- UBA52+UBE2D4 complex activates [this gene product] [SIGNOR; PMID 34199813]
- UBA52+UBE2E1 complex activates [this gene product] [SIGNOR; PMID 34199813]
- UBA52+UBE2E2 complex activates [this gene product] [SIGNOR; PMID 34199813]
- UBA52+UBE2E3 complex activates [this gene product] [SIGNOR; PMID 34199813]
- UBA52+UBE2G1 complex activates [this gene product] [SIGNOR; PMID 34199813]
- UBA52+UBE2G2 complex activates [this gene product] [SIGNOR; PMID 34199813]
- UBA52+UBE2H complex activates [this gene product] [SIGNOR; PMID 34199813]
- UBA52+UBE2I complex activates [this gene product] [SIGNOR; PMID 34199813]
- UBA52+UBE2J1 complex activates [this gene product] [SIGNOR; PMID 34199813]
- UBA52+UBE2J2 complex activates [this gene product] [SIGNOR; PMID 34199813]
- UBA52+UBE2K complex activates [this gene product] [SIGNOR; PMID 34199813]
- UBA52+UBE2L3 complex activates [this gene product] [SIGNOR; PMID 34199813]
- UBA52+UBE2L5 complex activates [this gene product] [SIGNOR; PMID 34199813]
- UBA52+UBE2L6 complex activates [this gene product] [SIGNOR; PMID 34199813]
- UBA52+UBE2M complex activates [this gene product] [SIGNOR; PMID 34199813]
- UBA52+UBE2N complex activates [this gene product] [SIGNOR; PMID 34199813]
- UBA52+UBE2NL complex activates [this gene product] [SIGNOR; PMID 34199813]
- UBA52+UBE2Q1 complex activates [this gene product] [SIGNOR; PMID 34199813]
- UBA52+UBE2Q2 complex activates [this gene product] [SIGNOR; PMID 34199813]
- UBA52+UBE2R2 complex activates [this gene product] [SIGNOR; PMID 34199813]
- UBA52+UBE2S complex activates [this gene product] [SIGNOR; PMID 34199813]
- UBA52+UBE2T complex activates [this gene product] [SIGNOR; PMID 34199813]
- UBA52+UBE2U complex activates [this gene product] [SIGNOR; PMID 34199813]
- UBA52+UBE2V1 complex activates [this gene product] [SIGNOR; PMID 34199813]
- UBA52+UBE2V2 complex activates [this gene product] [SIGNOR; PMID 34199813]
- UBA52+UBE2W complex activates [this gene product] [SIGNOR; PMID 34199813]
- UBA52+UBE2Z complex activates [this gene product] [SIGNOR; PMID 34199813]
- UBB+UBE2A complex activates [this gene product] [SIGNOR; PMID 34199813]
- UBB+UBE2B complex activates [this gene product] [SIGNOR; PMID 34199813]
- UBB+UBE2C complex activates [this gene product] [SIGNOR; PMID 34199813]
- UBB+UBE2D1 complex activates [this gene product] [SIGNOR; PMID 34199813]
- UBB+UBE2D2 complex activates [this gene product] [SIGNOR; PMID 34199813]
- UBB+UBE2D3 complex activates [this gene product] [SIGNOR; PMID 34199813]
- UBB+UBE2D4 complex activates [this gene product] [SIGNOR; PMID 34199813]
- UBB+UBE2E1 complex activates [this gene product] [SIGNOR; PMID 34199813]
- UBB+UBE2E2 complex activates [this gene product] [SIGNOR; PMID 34199813]
- UBB+UBE2E3 complex activates [this gene product] [SIGNOR; PMID 34199813]
- UBB+UBE2G1 complex activates [this gene product] [SIGNOR; PMID 34199813]
- UBB+UBE2G2 complex activates [this gene product] [SIGNOR; PMID 34199813]
- UBB+UBE2H complex activates [this gene product] [SIGNOR; PMID 34199813]
- UBB+UBE2I complex activates [this gene product] [SIGNOR; PMID 34199813]
- UBB+UBE2J1 complex activates [this gene product] [SIGNOR; PMID 34199813]
- UBB+UBE2J2 complex activates [this gene product] [SIGNOR; PMID 34199813]
- UBB+UBE2K complex activates [this gene product] [SIGNOR; PMID 34199813]
- UBB+UBE2L3 complex activates [this gene product] [SIGNOR; PMID 34199813]
- UBB+UBE2L5 complex activates [this gene product] [SIGNOR; PMID 34199813]
- UBB+UBE2L6 complex activates [this gene product] [SIGNOR; PMID 34199813]
- UBB+UBE2M complex activates [this gene product] [SIGNOR; PMID 34199813]
- UBB+UBE2N complex activates [this gene product] [SIGNOR; PMID 34199813]
- UBB+UBE2NL complex activates [this gene product] [SIGNOR; PMID 34199813]
- UBB+UBE2Q1 complex activates [this gene product] [SIGNOR; PMID 34199813]
- UBB+UBE2Q2 complex activates [this gene product] [SIGNOR; PMID 34199813]
- UBB+UBE2R2 complex activates [this gene product] [SIGNOR; PMID 34199813]
- UBB+UBE2S complex activates [this gene product] [SIGNOR; PMID 34199813]
- UBB+UBE2T complex activates [this gene product] [SIGNOR; PMID 34199813]
- UBB+UBE2U complex activates [this gene product] [SIGNOR; PMID 34199813]
- UBB+UBE2V1 complex activates [this gene product] [SIGNOR; PMID 34199813]
- UBB+UBE2V2 complex activates [this gene product] [SIGNOR; PMID 34199813]
- UBB+UBE2W complex activates [this gene product] [SIGNOR; PMID 34199813]
- UBB+UBE2Z complex activates [this gene product] [SIGNOR; PMID 34199813]
- UBC+UBE2A complex activates [this gene product] [SIGNOR; PMID 34199813]
- UBC+UBE2B complex activates [this gene product] [SIGNOR; PMID 34199813]
- UBC+UBE2C complex activates [this gene product] [SIGNOR; PMID 34199813]
- UBC+UBE2D1 complex activates [this gene product] [SIGNOR; PMID 34199813]
- UBC+UBE2D2 complex activates [this gene product] [SIGNOR; PMID 34199813]
- UBC+UBE2D3 complex activates [this gene product] [SIGNOR; PMID 34199813]
- UBC+UBE2D4 complex activates [this gene product] [SIGNOR; PMID 34199813]
- UBC+UBE2E1 complex activates [this gene product] [SIGNOR; PMID 34199813]
- UBC+UBE2E2 complex activates [this gene product] [SIGNOR; PMID 34199813]
- UBC+UBE2E3 complex activates [this gene product] [SIGNOR; PMID 34199813]
- UBC+UBE2G1 complex activates [this gene product] [SIGNOR; PMID 34199813]
- UBC+UBE2G2 complex activates [this gene product] [SIGNOR; PMID 34199813]
- UBC+UBE2H complex activates [this gene product] [SIGNOR; PMID 34199813]
- UBC+UBE2I complex activates [this gene product] [SIGNOR; PMID 34199813]
- UBC+UBE2J1 complex activates [this gene product] [SIGNOR; PMID 34199813]
- UBC+UBE2J2 complex activates [this gene product] [SIGNOR; PMID 34199813]
- UBC+UBE2K complex activates [this gene product] [SIGNOR; PMID 34199813]
- UBC+UBE2L3 complex activates [this gene product] [SIGNOR; PMID 34199813]
- UBC+UBE2L5 complex activates [this gene product] [SIGNOR; PMID 34199813]
- UBC+UBE2L6 complex activates [this gene product] [SIGNOR; PMID 34199813]
- UBC+UBE2M complex activates [this gene product] [SIGNOR; PMID 34199813]
- UBC+UBE2N complex activates [this gene product] [SIGNOR; PMID 34199813]
- UBC+UBE2NL complex activates [this gene product] [SIGNOR; PMID 34199813]
- UBC+UBE2Q1 complex activates [this gene product] [SIGNOR; PMID 34199813]
- UBC+UBE2Q2 complex activates [this gene product] [SIGNOR; PMID 34199813]
- UBC+UBE2R2 complex activates [this gene product] [SIGNOR; PMID 34199813]
- UBC+UBE2S complex activates [this gene product] [SIGNOR; PMID 34199813]
- UBC+UBE2T complex activates [this gene product] [SIGNOR; PMID 34199813]
- UBC+UBE2U complex activates [this gene product] [SIGNOR; PMID 34199813]
- UBC+UBE2V1 complex activates [this gene product] [SIGNOR; PMID 34199813]
- UBC+UBE2V2 complex activates [this gene product] [SIGNOR; PMID 34199813]
- UBC+UBE2W complex activates [this gene product] [SIGNOR; PMID 34199813]
- UBC+UBE2Z complex activates [this gene product] [SIGNOR; PMID 34199813]
- Signalling regulators without a cited paper, each activates [this gene product]: ABL1, BCR, CALM1, CALM2, CALM3, FCER1A, FCER1G, INSR, LYN, MS4A2, PPP3CA, PPP3CB, PPP3R1, SH2B2 [Wang]
- FOXO3 (Forkhead box protein O3) induces transcription of [this gene product] [ARACNe-GTEx, TFactS, DoRothEA confidence A; PMID 12351634]
- FOXP3 (Forkhead box protein P3) regulates transcription of [this gene product] [HTRIdb; PMID 20554955]
- hsa-miR-181a-5p targets the mRNA of [this gene product] [miRTarBase; PMID 32612385]
- hsa-miR-891b targets the mRNA of [this gene product] [miRTarBase; PMID 27494897]
- Phosphorylation at Tyr133 by TYRO3 [REACH, SIGNOR, Sparser; PMID 31531847]
- Phosphorylation at Ser282 by PRKCQ [PhosphoSite, REACH; PMID 26416283]
- Phosphorylation at Tyr363 by TYRO3 [SIGNOR, Sparser; PMID 31531847]
- Binding partners, no direction known: ARHGEF7 [DOMINO, HINT, HPRD, LMPID, Lit-BM-17, SPIKE; PMID 12935897, 16228008, 12874286]; BLNK [HPRD, SPIKE; PMID 12093870, 16189514]; CBL [BioGRID, NetPath, Wang; PMID 27048651, 15315962, 19531499]; [this gene product] [HINT, NetPath; PMID 11375397, 17679095, 22158902, 10022120, 10074432, 10086340, 11406619, 12177062, 12577067, 15315962, 19531499, 9614102]; CD2AP [ELM, HINT, IntAct, LMPID, Lit-BM-17; PMID 12177062, 12874286, 16228008, 17020880, 19268472, 23663663]; CRKL [ELM, HINT, HPRD, IntAct, Lit-BM-17, NetPath, SPIKE, Wang; PMID 10022120, 25814554]; CRY1 [HPRD, SPIKE; PMID 16189514]; GORASP2 [HPRD, HuRI, IntAct, SPIKE; PMID 16189514, 25416956, 31515488, 32296183, 16713569]; LRRK2 [HINT, IntAct; PMID 29513927, 32814053]; NCK2 [HINT, HPRD, IntAct, SPIKE; PMID 26871637, 33961781, 16189514, 25416956, 16713569]; PIAS2 [Cui2007, Wang]; PLCG2 [HPRD, SPIKE; PMID 12093870, 16189514]; PTPN11 [BioGRID, NetPath; PMID 36634415, 12577067]; PTPN6 [Cui2007, Wang]; RNF11 [HPRD, SPIKE; PMID 15231748, 16189514]; SH3KBP1 [DIP, DOMINO, ELM, HINT, HPRD, HuRI, IntAct, LMPID, Lit-BM-17, NetPath, SPIKE; PMID 16228008, 12177062, 12829691, 12874286, 17020880, 19268472, 23663663, 18680311, 12218189, 32296183, 16189514]; SORBS3 [HPRD, SPIKE; PMID 16189514]; TNFRSF11A [HPRD, NetPath; PMID 11406619]; UBASH3A [HINT, HuRI; PMID 31659016]; UBASH3B [HuRI, IntAct; PMID 25416956, 32296183]; UBB [DIP, NetPath; PMID 16007098, 22158902, 19531499]; UBC [DIP, HINT, InnateDB; PMID 16007098, 22158902, 14661060, 18596201, 19285159, 19880507, 23851457, 30659753, 31699778]; UBE2D2 [DIP, HINT; PMID 22158902, 23851457, 29326975, 29643511]; VAV1 [BioGRID, HPRD, Lit-BM-17, SPIKE; PMID 11857085, 9399639, 16189514]; VAV3 [HuRI, NetPath; PMID 12577067]

Intercellular roles and location: intracellular
SIGNOR pathways: Acute Myeloid Leukemia; EGFR Signaling
NetPath pathways: B cell receptor (BCR); Epidermal growth factor receptor (EGFR); Interleukin-7 (IL-7); Kit Receptor; Receptor activator of nuclear factor kappa-B ligand (RANKL); T Cell Receptor (TCR)
SignaLink pathways: Receptor tyrosine kinase; T-cell receptor

Target: CBLB
Identifier: Q13191
Protein name: E3 ubiquitin-protein ligase CBL-B